honokiol
Homo sapiens, Comparative Toxicogenomics Database, MeSH C005499

Honokiol results in decreased expression of protein:
- CEBPB, CTNNB1, HDAC3, RELA, SNAI1, SNAI2, TWIST1 (PMID 34973135)
- PPARG, PTGS2 (PMID 20649594)
- MCL1 (PMID 15802533)
- PDCD6IP (PMID 33550458)
- VEGFA (PMID 36470525)

Honokiol results in increased expression of protein:
- ATF4, DDIT3, HSPA5, SQSTM1 (PMID 33550458)
- ALOX15 (PMID 20649594)
- BAX (PMID 15802533)
- CAPN2 (PMID 34973135)

Honokiol results in decreased expression of mRNA:
- MYC, TERT, VEGFA (PMID 27259399)
- PPARG, PTGS2 (PMID 20649594)
- HDAC3 (PMID 34973135)
- PDCD6IP (PMID 33550458)

Honokiol results in increased expression of mRNA:
- ATF4, DDIT3, HSPA5 (PMID 33550458)
- ALOX15 (PMID 20649594)

Honokiol results in increased activity of protein:
- CASP3, CASP8, CASP9 (PMID 15802533)

Honokiol results in decreased activity of protein:
- POLB, POLL (PMID 28067485)
- IL4 (PMID 15802533)

Honokiol results in increased phosphorylation of protein:
- MAPK1, MAPK3, MAPK8 (PMID 33550458)

Honokiol results in increased expression of protein modified form:
- CDH1, EIF2S1 (PMID 34973135)

Honokiol results in increased lipidation of protein:
- MAP1LC3B (PMID 33550458)

Honokiol results in increased cleavage of protein:
- PARP1 (PMID 15802533)

Honokiol results in decreased expression of protein modified form:
- RELA (PMID 34973135)

Honokiol results in decreased secretion of protein:
- VEGFA (PMID 27259399)

Interactions in context:
- honokiol inhibits the reaction [TGFB1 protein results in increased expression of ACTA2 protein] (PMID 32032644)
- honokiol inhibits the reaction [Uric Acid results in increased phosphorylation of AKT1 protein] (PMID 35687986)
- ALOX15 protein promotes the reaction [honokiol results in decreased expression of PPARG protein] (PMID 20649594)
- ALOX15 protein promotes the reaction [honokiol results in decreased expression of PTGS2 protein] (PMID 20649594)
- [honokiol results in increased expression of ALOX15 protein] which results in increased abundance of hydroxyoctadecadienoic acid (PMID 20649594)
- pyrazolanthrone inhibits the reaction [honokiol results in increased expression of ATF4 protein] (PMID 33550458)
- SB 203580 inhibits the reaction [honokiol results in increased expression of ATF4 protein] (PMID 33550458)
- U 0126 inhibits the reaction [honokiol results in increased expression of ATF4 protein] (PMID 33550458)
- 4-phenylbutyric acid inhibits the reaction [honokiol results in increased expression of CAPN2 protein] (PMID 34973135)
- CAPN2 protein promotes the reaction [honokiol results in decreased expression of and results in decreased activity of CEBPB protein] (PMID 34973135)
- CAPN2 protein promotes the reaction [honokiol results in decreased expression of HDAC3 protein] (PMID 34973135)
- CAPN2 protein promotes the reaction [honokiol results in decreased expression of RELA protein] (PMID 34973135)
- CEBPB protein inhibits the reaction [honokiol results in increased expression of CAPN2 protein] (PMID 34973135)
- RELA protein inhibits the reaction [honokiol results in increased expression of CAPN2 protein] (PMID 34973135)
- honokiol inhibits the reaction [Lipopolysaccharides results in increased expression of CCL3 protein] (PMID 21147091)
- honokiol inhibits the reaction [TGFB1 protein results in increased expression of CCN2 mRNA] (PMID 21265825)
- honokiol inhibits the reaction [TGFB1 protein results in increased expression of CCN2 protein] (PMID 32032644)
- honokiol inhibits the reaction [TGFB1 protein results in increased expression of CD44 protein] (PMID 32032644)
- honokiol inhibits the reaction [TGFB1 protein results in decreased expression of CDH1 protein] (PMID 32032644)
- 4-phenylbutyric acid inhibits the reaction [honokiol results in decreased activity of CEBPB protein] (PMID 34973135)
- CEBPB protein inhibits the reaction [honokiol results in decreased expression of and results in decreased activity of HDAC3 protein] (PMID 34973135)
- CEBPB protein inhibits the reaction [honokiol results in decreased expression of RELA protein] (PMID 34973135)
- honokiol results in decreased expression of and results in decreased activity of CEBPB protein (PMID 34973135)
- RELA protein inhibits the reaction [honokiol results in decreased expression of and results in decreased activity of CEBPB protein] (PMID 34973135)
- honokiol inhibits the reaction [IL1B protein results in increased phosphorylation of CHUK protein] (PMID 36470525)
- honokiol inhibits the reaction [N-Formylmethionine Leucyl-Phenylalanine results in increased secretion of CTSG protein] (PMID 25980585)
- pyrazolanthrone inhibits the reaction [honokiol results in increased expression of DDIT3 protein] (PMID 33550458)
- SB 203580 inhibits the reaction [honokiol results in increased expression of DDIT3 protein] (PMID 33550458)
- Sirolimus inhibits the reaction [honokiol results in increased expression of DDIT3 protein] (PMID 33550458)
- U 0126 inhibits the reaction [honokiol results in increased expression of DDIT3 protein] (PMID 33550458)
- honokiol inhibits the reaction [TGFB1 protein results in increased expression of FN1 protein] (PMID 32032644)
- honokiol binds to and results in decreased activity of HDAC1 protein (PMID 34973135)
- honokiol binds to and results in decreased activity of HDAC2 protein (PMID 34973135)
- 4-phenylbutyric acid inhibits the reaction [honokiol results in decreased expression of HDAC3 protein] (PMID 34973135)
- honokiol binds to and results in decreased phosphorylation of and results in decreased activity of HDAC3 protein (PMID 34973135)
- RELA protein inhibits the reaction [honokiol results in decreased expression of and results in decreased activity of HDAC3 protein] (PMID 34973135)
- pyrazolanthrone inhibits the reaction [honokiol results in increased expression of HSPA5 protein] (PMID 33550458)
- SB 203580 inhibits the reaction [honokiol results in increased expression of HSPA5 protein] (PMID 33550458)
- U 0126 inhibits the reaction [honokiol results in increased expression of HSPA5 protein] (PMID 33550458)
- honokiol inhibits the reaction [Lipopolysaccharides results in increased expression of IL18 protein] (PMID 21147091)
- honokiol inhibits the reaction [IL1B protein results in increased expression of VEGFA mRNA] (PMID 36470525)
- honokiol inhibits the reaction [IL1B protein results in increased expression of VEGFA protein] (PMID 36470525)
- honokiol inhibits the reaction [IL1B protein results in increased phosphorylation of NFKBIA protein] (PMID 36470525)
- honokiol inhibits the reaction [IL1B protein results in increased phosphorylation of RELA protein] (PMID 36470525)
- honokiol inhibits the reaction [IL1B protein results in increased secretion of VEGFA protein] (PMID 36470525)
- honokiol inhibits the reaction [Lipopolysaccharides results in increased expression of IL1B protein] (PMID 21147091)
- honokiol inhibits the reaction [TGFB1 protein results in increased expression of IL6 protein] (PMID 32032644)
- honokiol inhibits the reaction [N-Formylmethionine Leucyl-Phenylalanine results in increased phosphorylation of LYN protein] (PMID 25980585)
- Sirolimus inhibits the reaction [honokiol results in increased lipidation of MAP1LC3B protein] (PMID 33550458)
- honokiol inhibits the reaction [Lipopolysaccharides results in increased phosphorylation of MAPK1 protein] (PMID 21147091)
- honokiol inhibits the reaction [N-Formylmethionine Leucyl-Phenylalanine results in increased phosphorylation of MAPK1 protein] (PMID 25980585)
- pyrazolanthrone inhibits the reaction [honokiol results in increased phosphorylation of MAPK1 protein] (PMID 33550458)
- SB 203580 inhibits the reaction [honokiol results in increased phosphorylation of MAPK1 protein] (PMID 33550458)
- U 0126 inhibits the reaction [honokiol results in increased phosphorylation of MAPK1 protein] (PMID 33550458)
- honokiol inhibits the reaction [Lipopolysaccharides results in increased phosphorylation of MAPK3 protein] (PMID 21147091)
- honokiol inhibits the reaction [N-Formylmethionine Leucyl-Phenylalanine results in increased phosphorylation of MAPK3 protein] (PMID 25980585)
- pyrazolanthrone inhibits the reaction [honokiol results in increased phosphorylation of MAPK3 protein] (PMID 33550458)
- SB 203580 inhibits the reaction [honokiol results in increased phosphorylation of MAPK3 protein] (PMID 33550458)
- U 0126 inhibits the reaction [honokiol results in increased phosphorylation of MAPK3 protein] (PMID 33550458)
- honokiol inhibits the reaction [N-Formylmethionine Leucyl-Phenylalanine affects the localization of NCF1 protein] (PMID 25980585)
- honokiol inhibits the reaction [[Lipopolysaccharides results in increased expression of NOS2 protein] which results in increased chemical synthesis of Dinoprostone] (PMID 21147091)
- honokiol inhibits the reaction [N-Formylmethionine Leucyl-Phenylalanine results in increased phosphorylation of PLCG2 protein] (PMID 25980585)
- honokiol binds to and results in increased activity of PPARG protein (PMID 23811337)
- honokiol inhibits the reaction [Lipopolysaccharides results in increased expression of PTGS2 protein] (PMID 21147091)
- 4-phenylbutyric acid inhibits the reaction [honokiol results in decreased expression of RELA protein] (PMID 34973135)
- honokiol inhibits the reaction [Lipopolysaccharides results in increased phosphorylation of RELA protein] (PMID 21147091)
- honokiol inhibits the reaction [Uric Acid results in increased expression of SLC22A12 protein] (PMID 35687986)
- honokiol inhibits the reaction [Uric Acid results in increased expression of SLC2A6 protein] (PMID 35687986)
- honokiol inhibits the reaction [TGFB1 protein results in increased phosphorylation of SMAD2 protein] (PMID 32032644)
- honokiol inhibits the reaction [TGFB1 protein results in increased phosphorylation of SMAD3 protein] (PMID 32032644)
- Sirolimus inhibits the reaction [honokiol results in increased expression of SQSTM1 protein] (PMID 33550458)
- honokiol inhibits the reaction [N-Formylmethionine Leucyl-Phenylalanine results in increased phosphorylation of SRC protein] (PMID 25980585)
- honokiol inhibits the reaction [TGFB1 protein results in increased expression of STAT3 protein modified form] (PMID 32032644)
- honokiol inhibits the reaction [N-Formylmethionine Leucyl-Phenylalanine affects the localization of TEC protein] (PMID 25980585)
- honokiol inhibits the reaction [Lipopolysaccharides results in increased expression of TGFB1 protein] (PMID 21147091)
- honokiol inhibits the reaction [Lipopolysaccharides results in increased expression of TNF protein] (PMID 21147091)

Effects on cell and tissue processes:
- honokiol inhibits the reaction [TGFB1 protein results in increased activation of protein kinase B activity], in Fetus, Lung, Fibroblasts (PMID 32032644)
- honokiol inhibits the reaction [IL1B protein results in increased angiogenesis], in Human Umbilical Vein Endothelial Cells (PMID 36470525)
- Bleomycin affects the reaction [honokiol results in increased cell death], in A549 Cells (PMID 28067485)
- Bleomycin promotes the reaction [honokiol results in increased cell death], in Pancreas, Cell Line, Tumor (PMID 28067485)
- Bleomycin promotes the reaction [honokiol results in increased cell death], in Skin, Cell Line, Tumor (PMID 28067485)
- Bleomycin promotes the reaction [honokiol results in increased cell death], in MCF-7 Cells (PMID 28067485)
- honokiol affects the reaction [Bleomycin results in increased cell death], in A549 Cells (PMID 28067485)
- honokiol affects the reaction [Temozolomide results in increased cell death], in Pancreas, Cell Line, Tumor (PMID 28067485)
- honokiol affects the reaction [Temozolomide results in increased cell death], in B-Lymphocytes, Cell Line (PMID 28067485)
- honokiol affects the reaction [Temozolomide results in increased cell death], in A549 Cells (PMID 28067485)
- honokiol affects the reaction [Temozolomide results in increased cell death], in MCF-7 Cells (PMID 28067485)
- honokiol affects the reaction [Temozolomide results in increased cell death], in Skin, Cell Line, Tumor (PMID 28067485)
- honokiol promotes the reaction [Bleomycin results in increased cell death], in Pancreas, Cell Line, Tumor (PMID 28067485)
- honokiol promotes the reaction [Bleomycin results in increased cell death], in Skin, Cell Line, Tumor (PMID 28067485)
- honokiol promotes the reaction [Bleomycin results in increased cell death], in MCF-7 Cells (PMID 28067485)
- honokiol results in increased cell death, in Pancreas, Cell Line, Tumor (PMID 28067485)
- honokiol results in increased cell death, in B-Lymphocytes, Cell Line (PMID 28067485)
- honokiol results in increased cell death, in A549 Cells (PMID 28067485)
- honokiol results in increased cell death, in MCF-7 Cells (PMID 28067485)
- honokiol results in increased cell death, in Skin, Cell Line, Tumor (PMID 28067485)
- Temozolomide affects the reaction [honokiol results in increased cell death], in Pancreas, Cell Line, Tumor (PMID 28067485)
- Temozolomide affects the reaction [honokiol results in increased cell death], in B-Lymphocytes, Cell Line (PMID 28067485)
- Temozolomide affects the reaction [honokiol results in increased cell death], in A549 Cells (PMID 28067485)
- Temozolomide affects the reaction [honokiol results in increased cell death], in Skin, Cell Line, Tumor (PMID 28067485)
- honokiol inhibits the reaction [IL1B protein results in increased cell migration], in Human Umbilical Vein Endothelial Cells (PMID 36470525)
- honokiol results in decreased cell population proliferation, in Brain, Cell Line, Tumor (PMID 25106108)
- honokiol results in decreased cellular metabolic process, in Granulocyte Precursor Cells, Cell Line, Tumor (PMID 33550458)
- honokiol results in decreased endoplasmic reticulum cisternal network maintenance, in Gastric Mucosa, Cell Line, Tumor (PMID 34973135)
- Cycloheximide inhibits the reaction [honokiol results in decreased endoplasmic reticulum organization], in Granulocyte Precursor Cells, Cell Line, Tumor, Endoplasmic Reticulum (PMID 33550458)
- honokiol results in decreased endoplasmic reticulum organization, in Granulocyte Precursor Cells, Cell Line, Tumor, Endoplasmic Reticulum (PMID 33550458)
- pyrazolanthrone inhibits the reaction [honokiol results in decreased endoplasmic reticulum organization], in Granulocyte Precursor Cells, Cell Line, Tumor, Endoplasmic Reticulum (PMID 33550458)
- SB 203580 inhibits the reaction [honokiol results in decreased endoplasmic reticulum organization], in Granulocyte Precursor Cells, Cell Line, Tumor, Endoplasmic Reticulum (PMID 33550458)
- Sirolimus inhibits the reaction [honokiol results in decreased endoplasmic reticulum organization], in Granulocyte Precursor Cells, Cell Line, Tumor, Endoplasmic Reticulum (PMID 33550458)
- U 0126 inhibits the reaction [honokiol results in decreased endoplasmic reticulum organization], in Granulocyte Precursor Cells, Cell Line, Tumor, Endoplasmic Reticulum (PMID 33550458)
- honokiol results in decreased histone H3 deacetylation, in Gastric Mucosa, Cell Line, Tumor (PMID 34973135)
- honokiol results in decreased histone H4 deacetylation, in Gastric Mucosa, Cell Line, Tumor (PMID 34973135)
- honokiol inhibits the reaction [N-Formylmethionine Leucyl-Phenylalanine results in increased leukocyte chemotaxis involved in inflammatory response], in Neutrophils, Cells, Cultured (PMID 25980585)
- honokiol results in decreased mitochondrion organization, in Granulocyte Precursor Cells, Cell Line, Tumor, Mitochondria (PMID 33550458)
- honokiol results in increased negative regulation of canonical Wnt signaling pathway, in Gastric Mucosa, Cell Line, Tumor (PMID 34973135)
- honokiol results in increased negative regulation of cell migration, in Gastric Mucosa, Cell Line, Tumor (PMID 34973135)
- honokiol results in increased negative regulation of cell population proliferation, in Gastric Mucosa, Cell Line, Tumor (PMID 34973135)
- honokiol inhibits the reaction [TGFB1 protein results in increased negative regulation of epithelial cell migration], in Gastric Mucosa, Cell Line, Tumor, Decellularized Extracellular Matrix (PMID 34973135)
- honokiol results in increased negative regulation of epithelial cell migration, in Gastric Mucosa, Cell Line, Tumor, Decellularized Extracellular Matrix (PMID 34973135)
- 4-phenylbutyric acid inhibits the reaction [honokiol results in increased negative regulation of NF-kappaB transcription factor activity], in Gastric Mucosa, Cell Line, Tumor (PMID 34973135)
- CAPN2 protein promotes the reaction [honokiol results in increased negative regulation of NF-kappaB transcription factor activity], in Gastric Mucosa, Cell Line, Tumor (PMID 34973135)
- honokiol results in increased negative regulation of NF-kappaB transcription factor activity, in Gastric Mucosa, Cell Line, Tumor (PMID 34973135)
- honokiol inhibits the reaction [N-Formylmethionine Leucyl-Phenylalanine results in increased positive regulation of cytosolic calcium ion concentration], in Neutrophils, Cells, Cultured (PMID 25980585)
- honokiol inhibits the reaction [TGFB1 protein results in increased positive regulation of epithelial to mesenchymal transition], in Fetus, Lung, Fibroblasts (PMID 32032644)
- honokiol inhibits the reaction [N-Formylmethionine Leucyl-Phenylalanine results in increased positive regulation of ERK1 and ERK2 cascade], in Neutrophils, Cells, Cultured (PMID 25980585)
- honokiol inhibits the reaction [TGFB1 protein results in increased positive regulation of fibroblast migration], in Fetus, Lung, Fibroblasts (PMID 32032644)
- honokiol inhibits the reaction [N-Formylmethionine Leucyl-Phenylalanine results in increased positive regulation of p38MAPK cascade], in Neutrophils, Cells, Cultured (PMID 25980585)
- honokiol inhibits the reaction [N-Formylmethionine Leucyl-Phenylalanine results in increased positive regulation of protein kinase B signaling], in Neutrophils, Cells, Cultured (PMID 25980585)
- honokiol inhibits the reaction [N-Formylmethionine Leucyl-Phenylalanine results in increased positive regulation of protein kinase C activity], in Neutrophils, Cells, Cultured (PMID 25980585)
- honokiol inhibits the reaction [TGFB1 protein results in increased positive regulation of SMAD protein signal transduction], in Fetus, Lung, Fibroblasts (PMID 32032644)
- honokiol inhibits the reaction [N-Formylmethionine Leucyl-Phenylalanine results in increased positive regulation of superoxide anion generation], in Neutrophils, Cells, Cultured (PMID 25980585)
- honokiol results in increased positive regulation of transcription from RNA polymerase II promoter in response to endoplasmic reticulum stress, in Gastric Mucosa, Cell Line, Tumor (PMID 34973135)
- honokiol inhibits the reaction [TGFB1 protein results in increased positive regulation of transforming growth factor beta receptor signaling pathway], in Fetus, Lung, Fibroblasts (PMID 32032644)
- honokiol results in increased programmed cell death, in Granulocyte Precursor Cells, Cell Line, Tumor (PMID 33550458)
- honokiol results in decreased proteasomal protein catabolic process, in Granulocyte Precursor Cells, Cell Line, Tumor (PMID 33550458)
- Cycloheximide inhibits the reaction [honokiol results in increased protein ubiquitination], in Granulocyte Precursor Cells, Cell Line, Tumor (PMID 33550458)
- honokiol results in increased protein ubiquitination, in Granulocyte Precursor Cells, Cell Line, Tumor (PMID 33550458)
- Sirolimus inhibits the reaction [honokiol results in increased protein ubiquitination], in Granulocyte Precursor Cells, Cell Line, Tumor (PMID 33550458)
- honokiol results in increased reactive oxygen species metabolic process, in Brain, Cell Line, Tumor (PMID 25106108)
- honokiol results in increased reactive oxygen species metabolic process, in Granulocyte Precursor Cells, Cell Line, Tumor (PMID 33550458)
- [honokiol results in increased reactive oxygen species metabolic process] which results in increased abundance of Reactive Oxygen Species, in Granulocyte Precursor Cells, Cell Line, Tumor (PMID 33550458)
- honokiol inhibits the reaction [TGFB1 protein results in increased regulation of cell shape], in Gastric Mucosa, Cell Line, Tumor (PMID 34973135)
- honokiol affects regulation of mitochondrial membrane potential, in Brain, Cell Line, Tumor (PMID 25106108)
- honokiol inhibits the reaction [N-Formylmethionine Leucyl-Phenylalanine results in increased respiratory burst involved in inflammatory response], in Neutrophils, Cells, Cultured (PMID 25980585)
